Pathway: fatty acid biosynthesis
Organism: Escherichia coli (strain ATCC 8739 / DSM 1576 / NBRC 3972 / NCIMB 8545 / WDCM 00012 / Crooks)

Class: Lipid metabolism

Member: Acyl carrier protein, gene acpP (EcolC_2507), UniProt B1IUH1
  Location: Cytoplasm
  Function: Carrier of the growing fatty acid chain in fatty acid biosynthesis.
  Evidence for the pathway: by sequence model
Member: 3-hydroxydecanoyl-[acyl-carrier-protein] dehydratase, gene fabA (EcolC_2642), UniProt B1IVX8, EC 4.2.1.59, 5.3.3.14
  a (3R)-hydroxyacyl-[ACP] = a (2E)-enoyl-[ACP] + H2O [RHEA:13097]
  (3R)-hydroxydecanoyl-[ACP] = (2E)-decenoyl-[ACP] + H2O [RHEA:41860]
  (2E)-decenoyl-[ACP] = (3Z)-decenoyl-[ACP] [RHEA:23568]
  Location: Cytoplasm
  Function: Necessary for the introduction of cis unsaturation into fatty acids. Catalyzes the dehydration of (3R)-3-hydroxydecanoyl-ACP to E-(2)-decenoyl-ACP and then its isomerization to Z-(3)-decenoyl-ACP. Can catalyze the dehydratase reaction for beta-hydroxyacyl-ACPs with saturated chain lengths up to 16:0, being most active on intermediate chain length.
  Evidence for the pathway: by sequence model
Member: Beta-ketoacyl-[acyl-carrier-protein] synthase III, gene fabH (EcolC_2510), UniProt B1IUH4, EC 2.3.1.180
  malonyl-[ACP] + acetyl-CoA + H(+) = 3-oxobutanoyl-[ACP] + CO2 + CoA [RHEA:12080]
  Location: Cytoplasm
  Evidence for the pathway: by sequence model
